MNXR132507: dihydrolipoyl dehydrogenase

Reaction: NADH + Oxidized N-alpha-(benzyloxycarbonyl)-N-omega-(D,L-1,2-dithiolane-3-pentanoyl)-L-lysine = N-alpha-(benzyloxycarbonyl)-N-omega-(D,L-1,2-dithiolane-3-pentanoyl)-L-lysine + NAD(+)
Not balanced or not checked.
Compounds:
- NADH (MNXM10; chebi:57945), C21H27N7O14P2, charge -2, SMILES NC(=O)C1=CN([C@@H]2O[C@H](COP(=O)([O-])OP(=O)([O-])OC[C@H]3O[C@@H](N4C=NC5=C4N=CN=C5N)[C@H](O)[C@@H]3O)[C@@H](O)[C@H]2O)C=CC1
- Oxidized N-alpha-(benzyloxycarbonyl)-N-omega-(D,L-1,2-dithiolane-3-pentanoyl)-L-lysine (MNXM168748; sabiorkM:29663)
- N-alpha-(benzyloxycarbonyl)-N-omega-(D,L-1,2-dithiolane-3-pentanoyl)-L-lysine (MNXM168508; sabiorkM:29664), C29H29NO4S, charge 0, SMILES CC1CCN(CCOC2=CC=C(C(=O)C3=C(C4=CC=C(O)C=C4)SC4=C3C=CC(O)=C4)C=C2)CC1
- NAD(+) (MNXM8; chebi:57540), C21H26N7O14P2, charge -1, SMILES NC(=O)C1=CC=C[N+]([C@@H]2O[C@H](COP(=O)([O-])OP(=O)([O-])OC[C@H]3O[C@@H](N4C=NC5=C4N=CN=C5N)[C@H](O)[C@@H]3O)[C@@H](O)[C@H]2O)=C1
EC numbers: 1.8.1.4 (dihydrolipoyl dehydrogenase)

The same reaction in each source database:
- SABIO-RK 13969: NAD+ + N-alpha-(benzyloxycarbonyl)-N-omega-(D,L-1,2-dithiolane-3-pentanoyl)-L-lysine = NADH + H+ + Oxidized N-alpha-(benzyloxycarbonyl)-N-omega-(D,L-1,2-dithiolane-3-pentanoyl)-L-lysine
